Caption: GABA shunt metabolic pathway. GABA is first synthesized from its precursor glutamate via GAD catalysation, and it is then reversibly converted to SSA via GABA‐T catalysation. SSADH further catalyses the oxidation of SSA to succinate, which is an important component in the tricarboxylic acid (TCA) cycle. The mitochondrial transporters shown are GABA permease, a glutamate carrier and an aspartate–glutamate exchanger. SSA, succinic semialdehyde; GHB, γ‐hydroxybutyric acid; OAA, oxaloacetate; 2OG, 2‐oxoglutarate; TCA, tricarboxylic acid; and miETC, mitochondrial electron transport chain.
Paper: Multiplexed CRISPR/Cas9‐mediated metabolic engineering of γ‐aminobutyric acid levels in Solanum lycopersicum . Rui Li, et al. Plant Biotechnol J. 2018 Feb;16(2):415-427. PMC5787826, F1
Pathway figure: GABA shunt metabolic pathway
